crotonobetainyl-CoA reductase (Crotonobetainyl-CoA dehydrogenase, caiA, UniProt P60584)

Organism: Escherichia coli K-12
EC: 1.3.99.-

Reactions catalysed:
Crotonobetainyl-CoA + reduced electron acceptor => γ-Butyrobetainyl-CoA + oxidized electron acceptor

Reactions it takes part in:
probable carnitine operon oxidoreductase CaiA => crotonobetainyl-CoA reductase

Function:
Involved in acyl-CoA dehydrogenase activity. Catalyzes the reduction of crotonobetainyl-CoA to gamma- butyrobetainyl-CoA.